1-O-(2-Acetamido-2-deoxy-alpha-D-glucopyranosyl)-1D-myo-inositol 3-phosphate (cpd21007) in ModelSEED biochemistry

formula C14H24NO14P, charge -2, mass 463.0; SMILES CC(=O)N[C@H]1[C@@H](O[C@@H]2[C@H](O)[C@H](OP(=O)([O-])[O-])[C@@H](O)[C@H](O)[C@H]2O)O[C@H](CO)[C@@H](O)[C@@H]1O; InChIKey CHTTVMDQGBOCME-DNSWDBFXSA-L

Synonyms: (1R,2S,3S,4R,5R,6S)-3-[(2-acetamido-2-deoxy-alpha-D-glucopyranosyl)oxy]-2,4,5,6-tetrahydroxycyclohexyl phosphate; 1D-myo-inositol 2-acetamido-2-deoxy-alpha-D-glucopyranoside 3-phosphate; 1D-myo-inositol 2-acetamido-2-deoxy-alpha-D-glucopyranoside 3-phosphate dianion

KEGG C19761; ChEBI 58892

Formed in:
- UDP-N-acetylglucosamine + Inositol 3-phosphate <=> UDP + H+ + 1-O-(2-Acetamido-2-deoxy-alpha-D-glucopyranosyl)-1D-myo-inositol 3-phosphate (rxn16478, EC 2.4.1.250)
Consumed in:
- H2O + 1-O-(2-Acetamido-2-deoxy-alpha-D-glucopyranosyl)-1D-myo-inositol 3-phosphate => Phosphate + 1-O-[2-(Acetylamino)-2-deoxy-alpha-D-glucopyranosyl]-D-myo-Inositol (rxn49750)